HERC4 (HECT and RLD domain containing E3 ubiquitin protein ligase 4)
Homo sapiens, UbiBrowser, known E3 ligase substrates

E3 family: HECT

Substrates (1):
- LATS1 (large tumor suppressor kinase 1): HERC4 is a new E3 ligase for the tumor suppressor LATS1 and destabilizes LATS1 by promoting the ubiquitination of LATS1; PMID 30710319
